ARMH1 (Homo sapiens): relations recorded in Comparative Toxicogenomics Database
Pathway Commons computed the links between genes from records about chemicals. Many just mean that two genes share a chemical or a treatment in the cited papers.

ARMH1 has its expression controlled by NOG [PMID 27188386].
ARMH1 is affected by 17beta-estradiol [PMID 31614463]; Arsenic [PMID 32525701]; BKM120 [PMID 36139627]; aristolochic acid A [PMID 33212167]; benzo[a]pyrene [PMID 27901495, 32234424]; bisphenol A [PMID 31601247]; cisplatin [PMID 27392435]; dorsomorphin [PMID 27188386]; fulvestrant [PMID 31601247]; nickel atom [PMID 24768652, 25583101]; p-chloromercuribenzoic acid [PMID 26272509, 27188386]; propanal [PMID 26079696]; sodium arsenite [PMID 34032870]; sotorasib [PMID 36139627]; sunitinib [PMID 31533062]; testosterone [PMID 33359661]; trametinib [PMID 36139627].